1,2-dipalmitoylglycerol (cpd26605) in ModelSEED biochemistry

formula C35H68O5, charge 0, mass 568.0; SMILES CCCCCCCCCCCCCCCC(=O)OC[C@H](CO)OC(=O)CCCCCCCCCCCCCCC; InChIKey JEJLGIQLPYYGEE-XIFFEERXSA-N

Synonyms: (2S)-3-hydroxypropane-1,2-diyl dihexadecanoate; (S)-1-(Hydroxymethyl)ethane-1,2-diyl dipalmitate; 1,2-dihexadecanoyl-sn-glycerol; 1,2-dipalmitoyl-sn-glycerol; DAG(16:0/16:0); DG(16:0/16:0); DG(16:0/16:0/0:0); Diacylglycerol(16:0/16:0)

MetaCyc CPD66-34; ChEBI 82929

Formed in:
- H2O + dipalmitoyl phosphatidate => Phosphate + 1,2-dipalmitoylglycerol (rxn20572, EC 3.1.3.4)
- H2O + 1,2-dihexadecanoyl-sn-glycero-3-phosphocholine => H+ + Phosphocholine + 1,2-dipalmitoylglycerol (rxn37010, EC 3.1.4.3)
- H2O + glycerol tripalmitate => H+ + Palmitate + 1,2-dipalmitoylglycerol (rxn37572, EC 3.1.1.3)
- 1,2-dihexadecanoyl-sn-glycero-3-phosphocholine + an N-acylsphing-4-enine <=> Sphingomyelin + 1,2-dipalmitoylglycerol (rxn51706)
Consumed in:
- Palmitoyl-CoA + 1,2-dipalmitoylglycerol <=> CoA + glycerol tripalmitate (rxn36691, EC 2.3.1.20)
- ATP + 1,2-dipalmitoylglycerol <=> ADP + H+ + dipalmitoyl phosphatidate (rxn36694, EC 2.7.1.107)
- CDPethanolamine + 1,2-dipalmitoylglycerol <=> CMP + H+ + 1,2-dipalmitoyl-phosphatidyl-ethanolamine (rxn36716, EC 2.7.8.1)
- CDPcholine + 1,2-dipalmitoylglycerol <=> CMP + H+ + 1,2-dihexadecanoyl-sn-glycero-3-phosphocholine (rxn37255, EC 2.7.8.2)
- 16:1-delta9-CoA + 1,2-dipalmitoylglycerol <=> CoA + 1,2-dihexadecanoyl-3-(9Z-hexadecenoyl)-sn-glycerol (rxn52154)